Relations of Homo sapiens MIR96 in Comparative Toxicogenomics Database, through Pathway Commons
Pathway Commons computed the links between genes from records about chemicals. Many just mean that two genes share a chemical or a treatment in the cited papers.

MIR96 catalyses a step that precedes the step catalysed by IL1A [PMID 2458983, 22045813].
MIR96 changes the state of A1BG [PMID 22045813, 23896426]; A2M [PMID 22045813, 23896426]; ADRB2 [PMID 11752207, 16567806, 22045813]; AGT [PMID 22045813, 23896426]; AHSG [PMID 22045813, 23896426]; ALB [PMID 17034863, 22045813, 23896426]; ALDOA [PMID 14534351, 22045813]; ALG2 [PMID 18997320, 22045813]; AMBP [PMID 22045813, 23896426]; APCS [PMID 22045813, 23896426]; APLP1 [PMID 22045813, 24855651]; APLP2 [PMID 22045813, 24855651]; APOA1 [PMID 22045813, 23896426]; APOA2 [PMID 22045813, 23896426]; APOA4 [PMID 22045813, 23896426]; APOB [PMID 22045813, 23896426]; APOE [PMID 22045813, 23896426]; APOL1 [PMID 22045813, 23896426]; APP [PMID 15699049, 16266835, 16325427, 16404590, 16648635, 16674922 and 4 more]; ARNT [PMID 11739637, 22045813]; ASPA [PMID 17027983, 17194761, 22045813]; ATXN3 [PMID 17300980, 22045813]; BDKRB1 [PMID 11880373, 22045813]; BID [PMID 16606632, 22045813]; C1QB [PMID 22045813, 23896426].
MIR96 changes the state of C1QC [PMID 22045813, 23896426]; C1R [PMID 22045813, 23896426]; C1S [PMID 22045813, 23896426]; C3 [PMID 22045813, 23896426]; C4B [PMID 22045813, 23896426]; C4BPA [PMID 22045813, 23896426]; C4BPB [PMID 22045813, 23896426]; C5 [PMID 22045813, 23896426]; C6 [PMID 22045813, 23896426]; C8A [PMID 22045813, 23896426]; C8B [PMID 22045813, 23896426]; C8G [PMID 22045813, 23896426]; CASP3 [PMID 16472982, 16799065, 19887557, 22045813, 29115570]; CASP9 [PMID 22045813, 29115570]; CCS [PMID 15736924, 22045813]; CDH1 [PMID 16844947, 22045813]; CFB [PMID 22045813, 23896426]; CFH [PMID 22045813, 23896426]; CFI [PMID 22045813, 23896426]; CLU [PMID 22045813, 23896426]; CP [PMID 22045813, 23896426]; CPN1 [PMID 22045813, 23896426]; CPN2 [PMID 22045813, 23896426]; CSNK2A1 [PMID 22045813, 22317921]; CTNNB1 [PMID 16844947, 22045813].
MIR96 changes the state of CXCL8 [PMID 16606632, 22045813, 30635848]; DCD [PMID 22045813, 23896426]; DSP [PMID 22045813, 23896426]; EEF1A1 [PMID 14534351, 22045813]; ENO1 [PMID 14534351, 22045813]; ESR1 [PMID 14640689, 22045813]; F12 [PMID 22045813, 23896426]; F13B [PMID 22045813, 23896426]; F2 [PMID 22045813, 23896426]; FCN3 [PMID 22045813, 23896426]; FGA [PMID 22045813, 23896426]; FN1 [PMID 22045813, 23896426]; GAPDH [PMID 14534351, 22045813]; GCLC [PMID 22045813]; GH1 [PMID 12915731, 22045813]; GLRA1 [PMID 16842826, 22045813]; GSN [PMID 22045813, 23896426]; HBA1 [PMID 22045813, 23896426]; HBA2 [PMID 22045813, 23896426]; HBB [PMID 22045813, 23896426]; HBEGF [PMID 12972402, 22045813]; HDAC1 [PMID 16439135, 22045813]; HDAC4 [PMID 16439135, 22045813]; HDAC8 [PMID 16681389, 22045813]; HIF1A [PMID 11739637, 22045813].
MIR96 changes the state of HMOX1 [PMID 17244614, 22045813]; HP [PMID 22045813, 23896426]; HPR [PMID 22045813, 23896426]; HPX [PMID 22045813, 23896426]; HRG [PMID 22045813, 23896426]; HRNR [PMID 22045813, 23896426]; HSF1 [PMID 16460681, 17244614, 22045813]; HSPA1A [PMID 16460681, 17244614, 22045813]; ICAM1 [PMID 16606632, 22045813]; IFNG [PMID 17150331, 22045813]; IGF1 [PMID 9648927, 22045813]; IGF1R [PMID 9648927, 22045813]; IGF2 [PMID 9648927, 22045813]; IGFALS [PMID 22045813, 23896426]; IGH [PMID 22045813, 23896426]; IGHA1 [PMID 22045813, 23896426]; IGHG1 [PMID 22045813, 23896426]; IGHG4 [PMID 22045813, 23896426]; IGHM [PMID 22045813, 23896426]; IGK [PMID 22045813, 23896426]; IGKV1-17 [PMID 22045813, 23896426]; IGKV3-20 [PMID 22045813, 23896426]; IGKV3D-15 [PMID 22045813, 23896426]; IGL [PMID 22045813, 23896426]; IGLV3-21 [PMID 22045813, 23896426].
MIR96 changes the state of IKBKB [PMID 17029595, 22045813]; IL10 [PMID 17150331, 22045813]; IL1B [PMID 2107032, 8980878, 9368606, 22045813]; IL3 [PMID 1530641, 22045813]; IL6 [PMID 16606632, 22045813]; IL6ST [PMID 16606632, 22045813]; INS [PMID 16362452, 16969698, 22045813]; ITIH1 [PMID 22045813, 23896426]; ITIH2 [PMID 22045813, 23896426]; ITIH3 [PMID 22045813, 23896426]; ITIH4 [PMID 22045813, 23896426]; JCHAIN [PMID 22045813, 23896426]; JUP [PMID 22045813, 23896426]; KLK3 [PMID 17253189, 22045813]; KLKB1 [PMID 22045813, 23896426]; KNG1 [PMID 22045813, 23896426]; KRT1 [PMID 22045813, 23896426]; KRT10 [PMID 22045813, 23896426]; KRT14 [PMID 22045813, 23896426]; KRT16 [PMID 22045813, 23896426]; KRT2 [PMID 22045813, 23896426]; KRT5 [PMID 22045813, 23896426]; KRT6A [PMID 22045813, 23896426]; KRT9 [PMID 22045813, 23896426]; LATS1 [PMID 22045813, 35027733].
MIR96 changes the state of LATS2 [PMID 22045813, 35027733]; LBP [PMID 22045813, 23896426]; MDM2 [PMID 16965791, 22045813]; MDM4 [PMID 16965791, 22045813]; MGMT [PMID 12549918, 12974631, 22045813]; MID1 [PMID 16529770, 22045813]; MMP3 [PMID 12972402, 22045813]; MMP9 [PMID 16606632, 17137715, 22045813]; MT1A [PMID 10548558, 20329713, 22045813, 22242602]; MT2A [PMID 1459136, 11087412, 15698955, 16460681, 17224279, 21883094 and 1 more]; MT3 [PMID 11087412, 11994011, 12081484, 12220637, 12405537, 12911326 and 8 more]; MTF1 [PMID 1459136, 16460681, 21883094, 22045813]; NFKBIA [PMID 17029595, 22045813]; NME1 [PMID 14534351, 22045813]; ORM2 [PMID 22045813, 23896426]; P4HB [PMID 14534351, 22045813]; PARP1 [PMID 15966574, 16472982, 16799065, 22045813, 23377617, 24275069 and 5 more]; PDIA3 [PMID 14534351, 22045813]; PGLYRP2 [PMID 14506276, 22045813, 23896426]; PLG [PMID 22045813, 23896426]; PON1 [PMID 22045813, 23896426]; PRDX1 [PMID 14534351, 22045813]; PRLR [PMID 12915731, 22045813]; PSPH [PMID 14534351, 22045813]; PTK2 [PMID 12107073, 15966574, 22045813, 22523284, 23377617, 27488460 and 1 more].
MIR96 changes the state of PZP [PMID 22045813, 23896426]; S100A2 [PMID 17050004, 17239974, 22045813]; S100A7 [PMID 22045813, 23896426]; S100A8 [PMID 17050004, 22045813]; S100A9 [PMID 17050004, 22045813]; SELENOP [PMID 22045813, 23896426]; SEMG1 [PMID 16582407, 22045813]; SEMG2 [PMID 17253189, 22045813]; SERPINA1 [PMID 22045813, 23896426]; SERPINA3 [PMID 22045813, 23896426]; SERPINA4 [PMID 22045813, 23896426]; SERPINA5 [PMID 17253189, 22045813]; SERPINA6 [PMID 22045813, 23896426]; SERPIND1 [PMID 22045813, 23896426]; SHBG [PMID 22045813, 23896426]; SIVA1 [PMID 16683188, 22045813]; SLC15A1 [PMID 21712612, 22045813]; SLC39A7 [PMID 22045813, 22317921]; SLC5A1 [PMID 20073493, 22045813]; SOD1 [PMID 16583143, 17888947, 19325915, 22045813, 26694608]; SP1 [PMID 20073493, 22045813]; TF [PMID 17034863, 22045813, 23896426]; TNF [PMID 2107032, 8980878, 22045813, 22171008]; TNFAIP3 [PMID 21035309, 22045813]; TP53 [PMID 16768444, 16909841, 17327663, 22045813].
MIR96 changes the state of TP73 [PMID 17170001, 22045813]; TPI1 [PMID 14534351, 22045813]; TRAF1 [PMID 21035309, 22045813]; TTR [PMID 17630783, 22045813, 23896426]; TUFM [PMID 14534351, 22045813]; VEGFA [PMID 16606632, 22045813]; VTN [PMID 22045813, 23896426]; XPA [PMID 10783332, 15265038, 17512921, 22045813, 28552776].
MIR96 has its expression controlled by TGFB1 [PMID 29662624]; XPO5 [PMID 26724585].
MIR96 is affected by Arsenic Trioxide [PMID 22072212, 29662624]; Carbon [PMID 26068961]; Diosbulbin B [PMID 28844483, 30145177]; Licochalcone B [PMID 33647349]; Mercury [PMID 26252056]; Resveratrol [PMID 22016468, 25280562]; arsenite(3-) [PMID 22728250]; asbestos [PMID 21563230]; birabresib [PMID 30076183]; cadmium dichloride [PMID 27510461]; cyclosporin A [PMID 27989131]; methylisothiazolinone [PMID 31629900]; sodium arsenite [PMID 24431212, 25625412, 28972549].
MIR96 is in a complex with PRMT5.